citrate lyase activation

Source: MetaCyc pathway diagram

Identifier: P2-PWY

Processes:
1. H+ + 3'-dephospho-CoA + ATP => 2'-(5''-triphospho-α-D-ribosyl)-3'-dephospho-CoA + adenine
   catalysed by: MdcB; CitG
2. an apo [citrate-lyase acyl-carrier protein] + 2'-(5''-triphospho-α-D-ribosyl)-3'-dephospho-CoA => a holo [citrate lyase acyl-carrier protein] + diphosphate + H+
   catalysed by: CitX
3. a holo [citrate lyase acyl-carrier protein] + acetate + ATP => AMP + an acetyl-holo [citrate lyase acyl-carrier protein] + diphosphate
   catalysed by: CitC
4. S-acetyl phosphopantetheine + a holo [citrate lyase acyl-carrier protein] => 4'-phosphopantetheine + an acetyl-holo [citrate lyase acyl-carrier protein]
   catalysed by: deacetyl-[citrate-(pro-3S)-lyase] S-acetyltransferase
5. H2O + an acetyl-holo [citrate lyase acyl-carrier protein] => a holo [citrate lyase acyl-carrier protein] + H+ + acetate
   catalysed by: citrate lyase deacetylase (inhibited by glu)
